Photosynthetic electron sinks in higher plants
The mitochondrial alternative oxidase pathway protects the photosynthetic apparatus against photodamage in Rumex K-1 leaves. Li-Tao Zhang, et al. BMC Plant Biol. 2012;12:40-40. PMC3355048, F1

The photosynthetic electron sinks in higher plants. AOX, alternative oxidase; CEF-PSI, cyclic electron flow around PSI; COX, cytochrome oxidase; Fd, ferredoxin; Mal, malate; NAD(P)-MDH, NAD(P)-malate dehydrogenase; NPQ, non-photochemical quenching; OAA, oxaloacetate; PQ, plastoquinone; PSII/I, photosystem II/I; UQ, ubiquinone; WWC, water-water cycle.
